Pathway figure: TNFAlpha-senescence initiates a STAT-dependent positive feedback loop, leading to a sustained interferon signature, DNA damage, and cytokine secretion
Paper: TNFα-senescence initiates a STAT-dependent positive feedback loop, leading to a sustained interferon signature, DNA damage, and cytokine secretion. Renuka Kandhaya-Pillai, et al. Aging (Albany NY). 2017 Nov;9(11):2411-2435. PMC5723694, Figure 3
Text mining of the figure suggests these Homo sapiens genes: TNF, IFNG, SOCS1, PIAS1, GRP, IFIT1, IRF9, IRF1, IFI35, TRA

Caption: Pathway analysis using IPA reveals canonical activation of STAT1 acts as a central regulator for JAK/ STAT-mediated interferon response genes during TNFα-induced senescence. The red symbols represent up-regulated genes, with the intensity of node color indicating degree of up-regulation and white indicating genes absent from the list. Shape of nodes denotes functions of gene products.
